Pathway figure: Molecular targets and mechanism of action of GA in hyperlipidemia
Paper: Gallic acid: a dietary metabolite’s therapeutic potential in the management of atherosclerotic cardiovascular disease. Xiao-Lan Zhao, et al. Front Pharmacol. 2024;15(NA). PMC11747375, F1
Possible Homo sapiens genes, matched automatically to the figure's text: CD36, BAD, BAX, FAS, TNF, NOS2, SREBF1, FABP4, UCP1, PGC

Caption: Molecular targets and mechanism of action of GA in hyperlipidemia. Green arrows and red arrows indicate promotion and inhibition, respectively. Description: This figure illustrates how GA regulates lipid metabolism in patients with hyperlipidemia. GA inhibits lipid synthesis by activating the AMPK pathway, downregulating SREBP-1c, SREBP-2, and ACCα. Simultaneously, it promotes fatty acid oxidation by decreasing PPARα expression and increasing ketone body levels. GA also reduces triglyceride accumulation by activating AMPKα, promoting autophagy, and inhibiting HSL and pancreatic lipase. Furthermore, GA suppresses inflammation by reducing TNF, CCL-2, and NOS levels, while enhancing mitochondrial function through UCP1, PGC-1α, and SIRT1. Additionally, GA induces adipocyte apoptosis by inhibiting the expression of Bcl-2 and Bcl-XL and promotes adipocyte differentiation, leading to increased production of adipokines such as adiponectin and Fabp4, thereby indirectly influencing lipid levels. These combined effects underscore GA’s potential for effective control of hyperlipidemia. Green arrows indicate promoting effects, while red arrows represent inhibitory actions
